Reaction: octanoyl-CoA:2-hydroxylaminobenzoylacetate octanoyltransferase
KEGG reaction R13730

## Equation
2-Hydroxylaminobenzoylacetate + Octanoyl-CoA <=> 2-Heptyl-4-hydroxyquinoline-N-oxide + CoA + CO2 + H2O
